Organism: Anaerobiospirillum succiniciproducens

Member: Phosphoenolpyruvate carboxykinase (ATP), gene pckA, UniProt O09460, EC 4.1.1.49
  oxaloacetate + ATP = phosphoenolpyruvate + ADP + CO2 [RHEA:18617] PMID:8436945, PMID:9172347
  Cofactors: Mn(2+)
  Regulation: Inhibited by p-chloromercuribenzoate.
  Location: Cytoplasm
  Function: Involved in gluconeogenesis. Catalyzes the conversion of oxaloacetate (OAA) to phosphoenolpyruvate (PEP) through direct phosphoryl transfer between the nucleoside triphosphate and OAA (By similarity).
  Evidence for the pathway: by sequence model

Pathway: gluconeogenesis (carbohydrate biosynthesis) in Anaerobiospirillum succiniciproducens.
